Reaction catalysed:
- O-phospho-L-serine + 2-oxoglutarate = 3-phosphooxypyruvate + L-glutamate
- 4-(phosphooxy)-L-threonine + 2-oxoglutarate = (R)-3-hydroxy-2-oxo-4-phosphooxybutanoate + L-glutamate
Rhea reactions: O-phospho-L-serine + 2-oxoglutarate = 3-phosphooxypyruvate + L-glutamate (RHEA:14329); 4-(phosphooxy)-L-threonine + 2-oxoglutarate = (R)-3-hydroxy-2-oxo-4-phosphooxybutanoate + L-glutamate (RHEA:16573)
Cofactors recorded on its proteins: pyridoxal 5'-phosphate (273)
Pathways recorded on its proteins:
- Amino-acid biosynthesis; L-serine biosynthesis; L-serine from 3-phospho-D-glycerate (273)
- Cofactor biosynthesis; pyridoxine 5'-phosphate biosynthesis; pyridoxine 5'-phosphate from D-erythrose 4-phosphate (238)

Swiss-Prot proteins (273 in 272 organisms):
- Acidithiobacillus ferrooxidans (strain ATCC 23270 / DSM 14882 / CIP 104768 / NCIMB 8455) (Ferrobacillus ferrooxidans (strain ATCC 23270)): serC (B7J6V1)
- Acidithiobacillus ferrooxidans (strain ATCC 53993 / BNL-5-31) (Leptospirillum ferrooxidans (ATCC 53993)): serC (B5EPR5)
- Acinetobacter baumannii (strain AB0057): serC (B7I5D6)
- Acinetobacter baumannii (strain AB307-0294): serC (B7GY87)
- Acinetobacter baumannii (strain ACICU): serC (B2HWW3)
- Acinetobacter baumannii (strain ATCC 17978 / DSM 105126 / CIP 53.77 / LMG 1025 / NCDC KC755 / 5377): serC (A3M7Z0)
- Acinetobacter baylyi (strain ATCC 33305 / BD413 / ADP1): serC (Q6F961)
- Albidiferax ferrireducens (strain ATCC BAA-621 / DSM 15236 / T118) (Rhodoferax ferrireducens): serC (Q21Y51)
- Aliivibrio fischeri (strain ATCC 700601 / ES114) (Vibrio fischeri): serC (Q5E6F2)
- Aliivibrio fischeri (strain MJ11) (Vibrio fischeri): serC (B5FCJ8)
- Alkalihalobacillus alcalophilus (Bacillus alcalophilus): serC (Q9RME2)
- Arabidopsis thaliana (Mouse-ear cress): PSAT1 (Q96255), PSAT2 (Q9SHP0)
- Aromatoleum aromaticum (strain DSM 19018 / LMG 30748 / EbN1) (Azoarcus sp. (strain EbN1)): serC (Q5P7U7)
- Azobacteroides pseudotrichonymphae genomovar. CFP2: serC (B6YQL2)
- Azotobacter vinelandii (strain DJ / ATCC BAA-1303): serC (C1DRQ9)
- Bacillus anthracis (strain A0248): serC (C3P210)
- Bacillus cereus (strain ATCC 10987 / NRS 248): serC (Q734W9)
- Bacillus cereus (strain ATCC 14579 / DSM 31 / CCUG 7414 / JCM 2152 / NBRC 15305 / NCIMB 9373 / NCTC 2599 / NRRL B-3711): serC (Q81BC0)
- Bacillus cereus (strain ZK / E33L): serC (Q638W1)
- Bacillus subtilis (strain 168): serC (P80862)
- Bacillus thuringiensis subsp. konkukian (strain 97-27): serC (Q6HGI0)
- Bacteroides fragilis (strain ATCC 25285 / DSM 2151 / CCUG 4856 / JCM 11019 / LMG 10263 / NCTC 9343 / Onslow / VPI 2553 / EN-2): serC (Q5LDN9)
- Bacteroides fragilis (strain YCH46): serC (Q64UR4)
- Bacteroides thetaiotaomicron (strain ATCC 29148 / DSM 2079 / JCM 5827 / CCUG 10774 / NCTC 10582 / VPI-5482 / E50): serC (Q8A8L4)
- Baumannia cicadellinicola subsp. Homalodisca coagulata: serC (Q1LTL2)
- Blochmanniella floridana: serC (Q7VR40)
- Blochmanniella pennsylvanica (strain BPEN): serC (Q492S5)
- Bordetella avium (strain 197N): serC (Q2L2T1)
- Bordetella bronchiseptica (strain ATCC BAA-588 / NCTC 13252 / RB50) (Alcaligenes bronchisepticus): serC (Q7WGU2)
- Bordetella parapertussis (strain 12822 / ATCC BAA-587 / NCTC 13253): serC (Q7W5Z9)
- Bordetella pertussis (strain Tohama I / ATCC BAA-589 / NCTC 13251): serC (Q7VZG4)
- Bordetella petrii (strain ATCC BAA-461 / DSM 12804 / CCUG 43448 / CIP 107267 / Se-1111R): serC (A9IJI3)
- Buchnera aphidicola subsp. Acyrthosiphon pisum (strain 5A): serC (B8D9A2)
- Buchnera aphidicola subsp. Acyrthosiphon pisum (strain APS) (Acyrthosiphon pisum symbiotic bacterium): serC (P57397)
- Buchnera aphidicola subsp. Acyrthosiphon pisum (strain Tuc7): serC (B8D7K4)
- Buchnera aphidicola subsp. Baizongia pistaciae (strain Bp): serC (P59492)
- Buchnera aphidicola subsp. Cinara cedri (strain Cc): serC (Q057N5)
- Buchnera aphidicola subsp. Schizaphis graminum (strain Sg): serC (P81435)
- Burkholderia ambifaria (strain ATCC BAA-244 / DSM 16087 / CCUG 44356 / LMG 19182 / AMMD) (Burkholderia cepacia (strain AMMD)): serC (Q0BH96)
- Burkholderia ambifaria (strain MC40-6): serC (B1YV30)
- Burkholderia cenocepacia (strain ATCC BAA-245 / DSM 16553 / LMG 16656 / NCTC 13227 / J2315 / CF5610) (Burkholderia cepacia (strain J2315)): serC (B4EB45)
- Burkholderia cenocepacia (strain HI2424): serC (A0K5L8)
- Burkholderia lata (strain ATCC 17760 / DSM 23089 / LMG 22485 / NCIMB 9086 / R18194 / 383): serC (Q39IG4)
- Burkholderia multivorans (strain ATCC 17616 / 249): serC (A9ADV9)
- Burkholderia orbicola (strain AU 1054): serC (Q1BY31)
- Burkholderia orbicola (strain MC0-3): serC (B1JXR6)
- Burkholderia vietnamiensis (strain G4 / LMG 22486) (Burkholderia cepacia (strain R1808)): serC (A4JCH1)
- Caenorhabditis elegans: F26H9.5 (P91856)
- Campylobacter jejuni (strain RM1221): serC (Q5HWE5)
- Campylobacter jejuni subsp. doylei (strain ATCC BAA-1458 / RM4099 / 269.97): serC (A7H543)
- Campylobacter jejuni subsp. jejuni serotype O:2 (strain ATCC 700819 / NCTC 11168): serC (Q9PIH3)
- Campylobacter jejuni subsp. jejuni serotype O:23/36 (strain 81-176): serC (A1VY45)
- Campylobacter jejuni subsp. jejuni serotype O:6 (strain 81116 / NCTC 11828): serC (A8FKB5)
- Campylobacter lari (strain RM2100 / D67 / ATCC BAA-1060): serC (B9KDM7)
- Chromobacterium violaceum (strain ATCC 12472 / DSM 30191 / JCM 1249 / CCUG 213 / NBRC 12614 / NCIMB 9131 / NCTC 9757 / MK): serC (Q7NVP1)
- Citrobacter koseri (strain ATCC BAA-895 / CDC 4225-83 / SGSC4696): serC (A8AIH6)
- Corynebacterium glutamicum (strain R): serC (A4QCG9)
- Coxiella burnetii (strain CbuG_Q212) (Coxiella burnetii (strain Q212)): serC (B6J1E0)
- Coxiella burnetii (strain CbuK_Q154) (Coxiella burnetii (strain Q154)): serC (B6J893)
- Coxiella burnetii (strain Dugway 5J108-111): serC (A9KCT6)
- Coxiella burnetii (strain RSA 331 / Henzerling II): serC (A9NC17)
- Coxiella burnetii (strain RSA 493 / Nine Mile phase I): serC (Q83E12)
- Cronobacter sakazakii (strain ATCC BAA-894) (Enterobacter sakazakii): serC (A7MES8)
- Delftia acidovorans (strain DSM 14801 / SPH-1): serC (A9BM04)
- Desulfatibacillum aliphaticivorans: serC (B8FLC3)
- Desulfosudis oleivorans (strain DSM 6200 / JCM 39069 / Hxd3) (Desulfococcus oleovorans): serC (A9A0A5)
- Desulfotalea psychrophila (strain LSv54 / DSM 12343): serC (Q6ALW3)
- Dichelobacter nodosus (strain VCS1703A): serC (A5EV80)
- Dictyostelium discoideum (Social amoeba): serC (Q55CQ6)
- Drosophila melanogaster (Fruit fly): Psat (Q9VAN0)
- Ectopseudomonas mendocina (strain ymp) (Pseudomonas mendocina): serC (A4XTE7)
- Edwardsiella ictaluri (strain 93-146): serC (Q9X4H1)
- Enterobacter sp. (strain 638): serC (A4W8S7)
- Erwinia tasmaniensis (strain DSM 17950 / CFBP 7177 / CIP 109463 / NCPPB 4357 / Et1/99): serC (B2VC80)
- Escherichia coli (strain 55989 / EAEC): serC (B7LD99)
- Escherichia coli (strain ATCC 8739 / DSM 1576 / NBRC 3972 / NCIMB 8545 / WDCM 00012 / Crooks): serC (B1IW24)
- Escherichia coli (strain K12 / DH10B): serC (B1X847)
- Escherichia coli (strain K12 / MC4100 / BW2952): serC (C4ZQ33)
- Escherichia coli (strain K12): serC (P23721)
- Escherichia coli (strain SE11): serC (B6I8X9)
- Escherichia coli (strain SMS-3-5 / SECEC): serC (B1LJV7)
- Escherichia coli (strain UTI89 / UPEC): serC (Q1RDV1)
- Escherichia coli O127:H6 (strain E2348/69 / EPEC): serC (B7UMZ3)
- Escherichia coli O139:H28 (strain E24377A / ETEC): serC (A7ZJZ6)
- Escherichia coli O157:H7: serC (Q8XEA7)
- Escherichia coli O157:H7 (strain EC4115 / EHEC): serC (B5YT41)
- Escherichia coli O17:K52:H18 (strain UMN026 / ExPEC): serC (B7NAQ6)
- Escherichia coli O1:K1 / APEC: serC (A1A9I4)
- Escherichia coli O45:K1 (strain S88 / ExPEC): serC (B7MHL6)
- Escherichia coli O6:H1 (strain CFT073 / ATCC 700928 / UPEC): serC (Q8FJB7)
- Escherichia coli O6:K15:H31 (strain 536 / UPEC): serC (Q0TJE6)
- Escherichia coli O7:K1 (strain IAI39 / ExPEC): serC (B7NM68)
- Escherichia coli O8 (strain IAI1): serC (B7M835)
- Escherichia coli O81 (strain ED1a): serC (B7MS22)
- Escherichia coli O9:H4 (strain HS): serC (A7ZYL0)
- Escherichia fergusonii (strain ATCC 35469 / DSM 13698 / CCUG 18766 / IAM 14443 / JCM 21226 / LMG 7866 / NBRC 102419 / NCTC 12128 / CDC 0568-73): serC (B7LN70)
- Exiguobacterium sp. (strain ATCC BAA-1283 / AT1b): serC (C4L432)
- Flavobacterium johnsoniae (strain ATCC 17061 / DSM 2064 / JCM 8514 / BCRC 14874 / CCUG 350202 / NBRC 14942 / NCIMB 11054 / UW101) (Cytophaga johnsonae): serC (A5FH28)
- Flavobacterium psychrophilum (strain ATCC 49511 / DSM 21280 / CIP 103535 / JIP02/86): serC (A6GXC2)
- Geobacillus kaustophilus (strain HTA426): serC (Q5L296)
- Haemophilus ducreyi (strain 35000HP / ATCC 700724): serC (Q7VLP0)
- Haemophilus influenzae (strain ATCC 51907 / DSM 11121 / KW20 / Rd): serC (P44336)
- Hahella chejuensis (strain KCTC 2396): serC (Q2SCF2)
- Halalkalibacterium halodurans (strain ATCC BAA-125 / DSM 18197 / FERM 7344 / JCM 9153 / C-125) (Bacillus halodurans): serC (Q9KDM4)
- Hamiltonella defensa subsp. Acyrthosiphon pisum (strain 5AT): serC (C4K3B1)
- Herminiimonas arsenicoxydans: serC (A4G865)
- Herpetosiphon aurantiacus (strain ATCC 23779 / DSM 785 / 114-95): serC (A9B6Q3)
- Histophilus somni (strain 129Pt) (Haemophilus somnus): serC (Q0I322)
- Homo sapiens (Human): PSAT1 (Q9Y617)
- Idiomarina loihiensis (strain ATCC BAA-735 / DSM 15497 / L2-TR): serC (Q5QZ48)
- Janthinobacterium sp. (strain Marseille) (Minibacterium massiliensis): serC (A6T1G7)
- Klebsiella pneumoniae subsp. pneumoniae (strain ATCC 700721 / MGH 78578): serC (A6T700)
- Klebsiella variicola (strain 342) (Klebsiella pneumoniae): serC (B5XY88)
- Lactiplantibacillus plantarum (strain ATCC BAA-793 / NCIMB 8826 / WCFS1) (Lactobacillus plantarum): serC (Q88ZU5)
- Lactobacillus helveticus (strain DPC 4571): serC (A8YW78)
- Lactococcus lactis subsp. cremoris (strain MG1363): serC (A2RIS2)
- Lactococcus lactis subsp. cremoris (strain SK11): serC (Q031D5)
- Lactococcus lactis subsp. lactis (strain IL1403) (Streptococcus lactis): serC (Q9CHW5)
- Laribacter hongkongensis (strain HLHK9): serC (C1D8N3)
- Legionella pneumophila (strain Corby): serC (A5IBR0)
- Legionella pneumophila (strain Lens): serC (Q5WWT0)
- Legionella pneumophila (strain Paris): serC (Q5X5E7)
- Legionella pneumophila subsp. pneumophila (strain Philadelphia 1 / ATCC 33152 / DSM 7513): serC (Q5ZVM2)
- Leptospira biflexa serovar Patoc (strain Patoc 1 / ATCC 23582 / Paris): serC (B0SKW4)
- Leptospira biflexa serovar Patoc (strain Patoc 1 / Ames): serC (B0SCE2)
- Leptospira interrogans serogroup Icterohaemorrhagiae serovar Lai (strain 56601): serC (Q8F930)
- Leptospira interrogans serogroup Icterohaemorrhagiae serovar copenhageni (strain Fiocruz L1-130): serC (Q72VI2)
- Leuconostoc mesenteroides subsp. mesenteroides (strain ATCC 8293 / DSM 20343 / BCRC 11652 / CCM 1803 / JCM 6124 / NCDO 523 / NBRC 100496 / NCIMB 8023 / NCTC 12954 / NRRL B-1118 / 37Y): serC (Q03W65)
- Limosilactobacillus fermentum (strain NBRC 3956 / LMG 18251) (Lactobacillus fermentum): serC (B2GBS2)
- Listeria innocua serovar 6a (strain ATCC BAA-680 / CLIP 11262): serC (Q926T3)
- Listeria monocytogenes serotype 4b (strain F2365): serC (Q71VT6)
- Listeria monocytogenes serovar 1/2a (strain ATCC BAA-679 / EGD-e): serC (Q8Y3L0)
- Lysinibacillus sphaericus (strain C3-41): serC (B1HSU6)
- Mannheimia succiniciproducens (strain KCTC 0769BP / MBEL55E): serC (Q65S80)
- Marinomonas sp. (strain MWYL1): serC (A6VZ92)
- Methanosarcina acetivorans (strain ATCC 35395 / DSM 2834 / JCM 12185 / C2A): serC (Q8TNI1)
- Methanosarcina barkeri (strain Fusaro / DSM 804): serC (P52878)
- Methanosarcina mazei (strain ATCC BAA-159 / DSM 3647 / Goe1 / Go1 / JCM 11833 / OCM 88) (Methanosarcina frisia): serC (Q8PT12)
- Mus musculus (Mouse): Psat1 (Q99K85)
- Mycobacterium avium (strain 104): serC (A0QBI3)
- Mycobacterium bovis (strain ATCC BAA-935 / AF2122/97): serC (P63515)
- Mycobacterium leprae (strain TN): serC (O33062)
- Mycobacterium sp. (strain JLS): serC (A3Q635)
- Mycobacterium sp. (strain KMS): serC (A1ULN4)
- Mycobacterium sp. (strain MCS): serC (Q1B3G6)
- Mycobacterium tuberculosis (strain ATCC 25618 / H37Rv): serC (P9WQ73)
- Mycobacterium tuberculosis (strain CDC 1551 / Oshkosh): serC (P9WQ72)
- Mycolicibacterium paratuberculosis (strain ATCC BAA-968 / K-10) (Mycobacterium paratuberculosis): serC (Q742L2)
- Mycolicibacterium vanbaalenii (strain DSM 7251 / JCM 13017 / BCRC 16820 / KCTC 9966 / NRRL B-24157 / PYR-1) (Mycobacterium vanbaalenii): serC (A1TF55)
- Myxococcus xanthus (strain DK1622): serC (Q1D2L9)
- Neisseria gonorrhoeae (strain ATCC 700825 / FA 1090): serC (Q5F7A0)
- Neisseria meningitidis serogroup A / serotype 4A (strain DSM 15465 / Z2491): serC (O34370)
- Neisseria meningitidis serogroup B (strain ATCC BAA-335 / MC58): serC (P57007)
- Neisseria meningitidis serogroup C / serotype 2a (strain ATCC 700532 / DSM 15464 / FAM18): serC (A1KV48)
- Niallia circulans (Bacillus circulans): serC (Q59196)
- Nitrosomonas europaea (strain ATCC 19718 / CIP 103999 / KCTC 2705 / NBRC 14298): serC (Q820S0)
- Nocardioides sp. (strain ATCC BAA-499 / JS614): serC (A1SEM0)
- Oryctolagus cuniculus (Rabbit): PSAT1 (P10658)
- Parabacteroides distasonis (strain ATCC 8503 / DSM 20701 / CIP 104284 / JCM 5825 / NCTC 11152): serC (A6L9B7)
- Paraburkholderia phymatum (strain DSM 17167 / CIP 108236 / LMG 21445 / STM815) (Burkholderia phymatum): serC (B2JF00)
- Paraburkholderia phytofirmans (strain DSM 17436 / LMG 22146 / PsJN) (Burkholderia phytofirmans): serC (B2T637)
- Paracidovorax citrulli (strain AAC00-1) (Acidovorax citrulli): serC (A1TSA3)
- Pasteurella multocida (strain Pm70): serC (P57881)
- Pectobacterium atrosepticum (strain SCRI 1043 / ATCC BAA-672) (Erwinia carotovora subsp. atroseptica): serC (Q6D400)
- Pectobacterium carotovorum subsp. carotovorum (strain PC1): serC (C6DF64)
- Phocaeicola vulgatus (strain ATCC 8482 / DSM 1447 / JCM 5826 / CCUG 4940 / NBRC 14291 / NCTC 11154) (Bacteroides vulgatus): serC (A6L5A6)
- Photobacterium profundum (strain SS9): serC (Q6LPD9)
- Photorhabdus laumondii subsp. laumondii (strain DSM 15139 / CIP 105565 / TT01) (Photorhabdus luminescens subsp. laumondii): serC (Q7N6D6)
- Polaromonas naphthalenivorans (strain CJ2): serC (A1VR16)
- Polaromonas sp. (strain JS666 / ATCC BAA-500): serC (Q12CL3)
- Porphyromonas gingivalis (strain ATCC 33277 / DSM 20709 / CIP 103683 / JCM 12257 / NCTC 11834 / 2561): serC (B2RID6)
- Porphyromonas gingivalis (strain ATCC BAA-308 / W83): serC (Q7MV30)
- Proteus mirabilis (strain HI4320): serC (B4ET24)
- Pseudoalteromonas translucida (strain TAC 125): serC (Q3ILA3)
- Pseudomonas aeruginosa (strain ATCC 15692 / DSM 22644 / CIP 104116 / JCM 14847 / LMG 12228 / 1C / PRS 101 / PAO1): serC (Q9HZ66)
- Pseudomonas aeruginosa (strain LESB58): serC (B7V9J9)
- Pseudomonas aeruginosa (strain UCBPP-PA14): serC (Q02PX3)
- Pseudomonas entomophila (strain DSM 28517 / CCUG 61470 / CECT 7985 / L48): serC (Q1IDA2)
- Pseudomonas fluorescens (strain SBW25): serC (C3K6J5)
- Pseudomonas paraeruginosa (strain DSM 24068 / PA7) (Pseudomonas aeruginosa (strain PA7)): serC (A6V2Q8)
- Pseudomonas putida (strain ATCC 47054 / DSM 6125 / CFBP 8728 / NCIMB 11950 / KT2440): serC (Q88M07)
- Pseudomonas syringae pv. syringae (strain B728a): serC (Q4ZQ94)
- Pseudomonas syringae pv. tomato (strain ATCC BAA-871 / DC3000): serC (Q885T5)
- Ralstonia nicotianae (strain ATCC BAA-1114 / GMI1000) (Ralstonia solanacearum): serC (Q8Y0Z0)
- Ralstonia pickettii (strain 12J): serC (B2U882)
- Rhodococcus jostii (strain RHA1): serC (Q0S6R3)
- Rhodococcus opacus (strain B4): serC (C1ATN6)
- Rhodopirellula baltica (strain DSM 10527 / NCIMB 13988 / SH1): serC (Q7UQL3)
- Ruthia magnifica subsp. Calyptogena magnifica: serC (A1AWS0)
- Saccharomyces cerevisiae (strain ATCC 204508 / S288c) (Baker's yeast): SER1 (P33330)
- Salmonella agona (strain SL483): serC (B5F159)
- Salmonella arizonae (strain ATCC BAA-731 / CDC346-86 / RSK2980): serC (A9MHX6)
- Salmonella choleraesuis (strain SC-B67): serC (Q57R24)
- Salmonella dublin (strain CT_02021853): serC (B5FQ49)
- Salmonella enteritidis PT4 (strain P125109): serC (B5QYQ7)
- Salmonella gallinarum: serC (P62676)
- Salmonella gallinarum (strain 287/91 / NCTC 13346): serC (B5R8J4)
- Salmonella heidelberg (strain SL476): serC (B4TD37)
- Salmonella newport (strain SL254): serC (B4T141)
- Salmonella paratyphi B (strain ATCC BAA-1250 / SPB7): serC (A9N7V7)
- Salmonella paratyphi C (strain RKS4594): serC (C0PXU3)
- Salmonella schwarzengrund (strain CVM19633): serC (B4TRT8)
- Salmonella typhi: serC (P62677)
- Salmonella typhimurium (strain LT2 / SGSC1412 / ATCC 700720): serC (P55900)
- Schizosaccharomyces pombe (strain 972 / ATCC 24843) (Fission yeast): SPAC1F12.07 (Q10349)
- Serratia proteamaculans (strain 568): serC (A8GCH0)
- Shewanella amazonensis (strain ATCC BAA-1098 / SB2B): serC (A1S6D1)
- Shewanella baltica (strain OS155 / ATCC BAA-1091): serC (A3D4A1)
- Shewanella baltica (strain OS185): serC (A6WNN5)
- Shewanella baltica (strain OS195): serC (A9L2Y2)
- Shewanella baltica (strain OS223): serC (B8EA90)
- Shewanella denitrificans (strain OS217 / ATCC BAA-1090 / DSM 15013): serC (Q12MU6)
- Shewanella frigidimarina (strain NCIMB 400): serC (Q081U0)
- Shewanella halifaxensis (strain HAW-EB4): serC (B0TT41)
- Shewanella oneidensis (strain ATCC 700550 / JCM 31522 / CIP 106686 / LMG 19005 / NCIMB 14063 / MR-1): serC (Q8EEH2)
- Shewanella pealeana (strain ATCC 700345 / ANG-SQ1): serC (A8H4A2)
- Shewanella piezotolerans (strain WP3 / JCM 13877): serC (B8CMG9)
- Shewanella putrefaciens (strain CN-32 / ATCC BAA-453): serC (A4Y757)
- Shewanella sediminis (strain HAW-EB3): serC (A8FVN8)
- Shewanella sp. (strain ANA-3): serC (A0KWN5)
- Shewanella sp. (strain MR-4): serC (Q0HIX3)
- Shewanella sp. (strain MR-7): serC (Q0HV09)
- Shewanella sp. (strain W3-18-1): serC (A1RJD3)
- Shewanella woodyi (strain ATCC 51908 / MS32): serC (B1KF45)
- Shigella boydii serotype 18 (strain CDC 3083-94 / BS512): serC (B2TUH4)
- Shigella boydii serotype 4 (strain Sb227): serC (Q31YU4)
- Shigella dysenteriae serotype 1 (strain Sd197): serC (Q32E24)
- Shigella flexneri: serC (Q83LP3)
- Shigella sonnei (strain Ss046): serC (Q3Z3L5)
- Shouchella clausii (strain KSM-K16) (Alkalihalobacillus clausii): serC (Q5WHT9)
- Sodalis glossinidius (strain morsitans): serC (Q2NUB0)
- Spinacia oleracea (Spinach): PSA (P52877)
- Stenotrophomonas maltophilia (strain K279a): serC (B2FKF0)
- Stenotrophomonas maltophilia (strain R551-3): serC (B4SP45)
- Streptococcus agalactiae serotype III (strain NEM316): serC (Q8E3Y3)
- Streptococcus mutans serotype c (strain ATCC 700610 / UA159): serC (Q8DSV3)
- Streptococcus sanguinis (strain SK36): serC (A3CPJ2)
- Streptococcus suis (strain 05ZYH33): serC (A4VU42)
- Streptococcus suis (strain 98HAH33): serC (A4W0D4)
- Streptococcus thermophilus (strain ATCC BAA-250 / LMG 18311): serC (Q5M3A4)
- Streptococcus thermophilus (strain ATCC BAA-491 / LMD-9): serC (Q03JH6)
- Streptococcus thermophilus (strain CNRZ 1066): serC (Q5LYP0)
- Streptococcus uberis (strain ATCC BAA-854 / 0140J): serC (B9DTW4)
- Stutzerimonas stutzeri (Pseudomonas stutzeri): serC (Q9RI02)
- Syntrophobacter fumaroxidans (strain DSM 10017 / MPOB): serC (A0LK14)
- Thiobacillus denitrificans (strain ATCC 25259 / T1): serC (Q3SK88)
- Vesicomyosocius okutanii subsp. Calyptogena okutanii (strain HA): serC (A5CWI0)
- Vibrio cholerae serotype O1 (strain ATCC 39315 / El Tor Inaba N16961): serC (Q9KSU7)
- Vibrio parahaemolyticus serotype O3:K6 (strain RIMD 2210633): serC (Q87QA3)
- Vibrio vulnificus (strain CMCP6): serC (Q8D900)
- Vibrio vulnificus (strain YJ016): serC (Q7MLH6)
- Wigglesworthia glossinidia brevipalpis: serC (Q8D268)
- Xanthomonas campestris pv. campestris (strain 8004): serC (Q4UTC9)
- Xanthomonas campestris pv. campestris (strain ATCC 33913 / DSM 3586 / NCPPB 528 / LMG 568 / P 25): serC (Q8PA97)
- Xanthomonas campestris pv. campestris (strain B100): serC (B0RUW3)
- Xanthomonas citri pv. citri (strain 306): serC (Q8PLY7)
- Xanthomonas euvesicatoria pv. vesicatoria (strain 85-10) (Xanthomonas campestris pv. vesicatoria): serC (Q3BUZ3)
- Xanthomonas oryzae pv. oryzae (strain KACC10331 / KXO85): serC (Q5H079)
- Xanthomonas oryzae pv. oryzae (strain MAFF 311018): serC (Q2P354)
- Xanthomonas oryzae pv. oryzae (strain PXO99A): serC (B2SJJ1)
- Xenorhabdus nematophila (strain ATCC 19061 / DSM 3370 / CCUG 14189 / LMG 1036 / NCIMB 9965 / AN6): serC (Q8RLW0)
- Xylella fastidiosa (strain 9a5c): serC (Q9PB19)
- Xylella fastidiosa (strain Temecula1 / ATCC 700964): serC (Q87BU0)
- Yersinia enterocolitica serotype O:8 / biotype 1B (strain NCTC 13174 / 8081): serC (P19689)
- Yersinia pestis: serC (Q8ZGB4)
- Yersinia pestis (strain Pestoides F): serC (A4TN19)
- Yersinia pestis bv. Antiqua (strain Angola): serC (A9R7I1)
- Yersinia pestis bv. Antiqua (strain Antiqua): serC (Q1CA74)
- Yersinia pseudotuberculosis serotype I (strain IP32953): serC (Q66CI9)
- Yersinia pseudotuberculosis serotype IB (strain PB1/+): serC (B2KA22)
- Yersinia pseudotuberculosis serotype O:1b (strain IP 31758): serC (A7FJX0)
- Yersinia pseudotuberculosis serotype O:3 (strain YPIII): serC (B1JRE0)

This is EC 2.6.1.52, phosphoserine transaminase.
Other names: 3-phosphoserine aminotransferase; 3PHP transaminase; hydroxypyruvic phosphate--glutamic transaminase; L-phosphoserine aminotransferase; phosphohydroxypyruvate transaminase; phosphohydroxypyruvic--glutamic transaminase; phosphoserine aminotransferase; PSAT
Class: Transferases (EC 2.-.-.-) > Transferring nitrogenous groups (EC 2.6.-.-) > Transaminases (EC 2.6.1.-)
Comments:
- A pyridoxal 5'-phosphate protein.
- This enzyme catalyzes the second step in the phosphorylated pathway of serine biosynthesis and the third step in pyridoxal 5'-phosphate biosynthesis in the bacterium Escherichia coli.
- Pyridoxal 5'-phosphate is the cofactor for both activities and therefore seems to be involved in its own biosynthesis.
- Non-phosphorylated forms of serine and threonine are not substrates.
- The archaeal enzyme has a relaxed specificity and can act on L-cysteate and L-alanine as alternative substrates to O-phospho-L-serine.
